Ligand: ANXA1
Organism: Homo sapiens
Protein name: Annexin A1

Receptors in cell-cell communication lists:
1. FPR1 (N-formyl peptide receptor 1): listed by Baccin 2019 (via LIANA), CellChatDB (via LIANA), CellChatDB v2, CellPhoneDB (via LIANA), CellPhoneDB v5, CellTalkDB, Cellinker (via LIANA), ConnectomeDB2025, EMBRACE (via LIANA), HPMR (via LIANA), ICELLNET v2, LIANA consensus, LRdb, NicheNet v1, NicheNet v2, OmniPath ligrecextra, Pavlicev 2017, Ramilowski 2015, Raredon 2019, connectomeDB2020, iTALK; ANNEXIN signalling; secreted signaling; Signaling by Annexin; ligand-receptor; plasma membrane; secreted ligand; literature supported; stimulation; Chemotaxis; PMID 23230437, 10882119, 12560218, 16189514, 15187149
2. FPR2 (N-formyl peptide receptor 2): listed by Baccin 2019 (via LIANA), CellChatDB (via LIANA), CellChatDB v2, CellPhoneDB (via LIANA), CellPhoneDB v5, CellTalkDB, Cellinker (via LIANA), ConnectomeDB2025, Guide to Pharmacology (via LIANA), ICELLNET v2, LRdb, NicheNet v1, NicheNet v2, OmniPath ligrecextra, Pavlicev 2017, Ramilowski 2015, Raredon 2019, connectomeDB2020, iTALK; ANNEXIN signalling; secreted signaling; Signaling by Annexin; ligand-receptor; plasma membrane; secreted ligand; literature supported; stimulation; Chemotaxis; PMID 23230437, 22610094, 12368905, 10882119, 12560218, 16278303, 21042851, 15187149
3. FPR3 (N-formyl peptide receptor 3): listed by CellChatDB v2, CellPhoneDB (via LIANA), CellPhoneDB v5, CellTalkDB, Cellinker (via LIANA), ConnectomeDB2025, Guide to Pharmacology (via LIANA), ICELLNET v2, LRdb, NicheNet v1, NicheNet v2, OmniPath ligrecextra, Ramilowski 2015, connectomeDB2020, iTALK; ANNEXIN signalling; secreted signaling; Signaling by Annexin; ligand-receptor; plasma membrane; secreted ligand; literature supported; stimulation; PMID 33082511, 15187149
4. DYSF (Dysferlin): listed by Baccin 2019 (via LIANA), CellTalkDB, Cellinker (via LIANA), EMBRACE (via LIANA), LIANA consensus, LRdb, NicheNet v2, OmniPath ligrecextra, Ramilowski 2015, connectomeDB2020, iTALK; plasma membrane; secreted ligand; literature supported; PMID 26198319, 32196115, 14506282
5. EGFR (Epidermal growth factor receptor): listed by CellTalkDB, Cellinker (via LIANA), EMBRACE (via LIANA), LIANA consensus, LRdb, NicheNet v1, NicheNet v2, OmniPath ligrecextra, Ramilowski 2015, connectomeDB2020, iTALK; plasma membrane; secreted ligand; literature supported; predicted; PMID 15581623, 20029029, 31980649, 24189400
6. MTNR1A (Melatonin receptor type 1A): listed by CellTalkDB, LIANA consensus, LRdb, NicheNet v1, OmniPath ligrecextra; predicted; PMID 32196115
7. ADRA2A (Alpha-2A adrenergic receptor): listed by CellTalkDB, LIANA consensus, LRdb, OmniPath ligrecextra; PMID 32196115
8. GRM7 (Metabotropic glutamate receptor 7): listed by CellTalkDB, LIANA consensus, LRdb, OmniPath ligrecextra; PMID 32196115
9. FPR2+FPR3: listed by CellChatDB (via LIANA), CellChatDB v2, LIANA consensus; ANNEXIN signalling; secreted signaling; PMID 22610094
10. ACKR3 (Atypical chemokine receptor 3): listed by NicheNet v1; predicted
11. AGTR1 (Type-1 angiotensin II receptor): listed by NicheNet v1; predicted
12. AGTR2 (Type-2 angiotensin II receptor): listed by NicheNet v1; predicted
13. APLNR (Apelin receptor): listed by NicheNet v1; predicted
14. AVPR1A (Vasopressin V1a receptor): listed by NicheNet v1; predicted
15. AVPR1B (Vasopressin V1b receptor): listed by NicheNet v1; predicted
16. BDKRB1 (B1 bradykinin receptor): listed by NicheNet v1; predicted
17. BDKRB2 (B2 bradykinin receptor): listed by NicheNet v1; predicted
18. BMPR1A (Bone morphogenetic protein receptor type-1A): listed by NicheNet v1; predicted
19. C3AR1 (C3a anaphylatoxin chemotactic receptor): listed by NicheNet v1; predicted
20. C5AR1 (C5a anaphylatoxin chemotactic receptor 1): listed by NicheNet v1; predicted
21. CCKAR (Cholecystokinin receptor type A): listed by NicheNet v1; predicted
22. CCKBR (Gastrin/cholecystokinin type B receptor): listed by NicheNet v1; predicted
23. CCR1 (C-C chemokine receptor type 1): listed by NicheNet v1; predicted
24. CCR10 (C-C chemokine receptor type 10): listed by NicheNet v1; predicted
25. CCR2 (C-C chemokine receptor type 2): listed by NicheNet v1; predicted
26. CCR3 (C-C chemokine receptor type 3): listed by NicheNet v1; predicted
27. CCR4 (C-C chemokine receptor type 4): listed by NicheNet v1; predicted
28. CCR5 (C-C chemokine receptor type 5): listed by NicheNet v1; predicted
29. CCR6 (C-C chemokine receptor type 6): listed by NicheNet v1; predicted
30. CCR7 (C-C chemokine receptor type 7): listed by NicheNet v1; predicted
31. CCR8 (C-C chemokine receptor type 8): listed by NicheNet v1; predicted
32. CCR9 (C-C chemokine receptor type 9): listed by NicheNet v1; predicted
33. CD4 (T-cell surface glycoprotein CD4): listed by NicheNet v1; predicted
34. CD44 (CD44 antigen): listed by NicheNet v1; predicted
35. CXCR1 (C-X-C chemokine receptor type 1): listed by NicheNet v1; predicted
36. CXCR2 (C-X-C chemokine receptor type 2): listed by NicheNet v1; predicted
37. CXCR3 (C-X-C chemokine receptor type 3): listed by NicheNet v1; predicted
38. CXCR4 (C-X-C chemokine receptor type 4): listed by NicheNet v1; predicted
39. CXCR5 (C-X-C chemokine receptor type 5): listed by NicheNet v1; predicted
40. CXCR6 (C-X-C chemokine receptor type 6): listed by NicheNet v1; predicted
41. DDR2 (Discoidin domain-containing receptor 2): listed by NicheNet v1; predicted
42. EDNRA (Endothelin-1 receptor): listed by NicheNet v1; predicted
43. EDNRB (Endothelin receptor type B): listed by NicheNet v1; predicted
44. EPHA5 (Ephrin type-A receptor 5): listed by NicheNet v1; predicted
45. ERBB2 (Receptor tyrosine-protein kinase erbB-2): listed by NicheNet v1; predicted
46. F2R (Proteinase-activated receptor 1): listed by NicheNet v1; predicted
47. F2RL1 (Proteinase-activated receptor 2): listed by NicheNet v1; predicted
48. F2RL2 (Proteinase-activated receptor 3): listed by NicheNet v1; predicted
49. F2RL3 (Proteinase-activated receptor 4): listed by NicheNet v1; predicted
50. FAS (Tumor necrosis factor receptor superfamily member 6): listed by NicheNet v1; predicted
51. GALR1 (Galanin receptor type 1): listed by NicheNet v1; predicted
52. GALR2 (Galanin receptor type 2): listed by NicheNet v1; predicted
53. GALR3 (Galanin receptor type 3): listed by NicheNet v1; predicted
54. GCGR (Glucagon receptor): listed by NicheNet v1; predicted
55. GHSR (Growth hormone secretagogue receptor type 1): listed by NicheNet v1; predicted
56. GNRHR (Gonadotropin-releasing hormone receptor): listed by NicheNet v1; predicted
57. GRM4 (Metabotropic glutamate receptor 4): listed by NicheNet v1; predicted
58. GRPR (Gastrin-releasing peptide receptor): listed by NicheNet v1; predicted
59. HCRTR1 (Orexin/Hypocretin receptor type 1): listed by NicheNet v1; predicted
60. HCRTR2 (Orexin receptor type 2): listed by NicheNet v1; predicted
61. HMMR (Hyaluronan mediated motility receptor): listed by NicheNet v1; predicted
62. HRH1 (Histamine H1 receptor): listed by NicheNet v1; predicted
63. HRH3 (Histamine H3 receptor): listed by NicheNet v1; predicted
64. HRH4 (Histamine H4 receptor): listed by NicheNet v1; predicted
65. HTR1A (5-hydroxytryptamine receptor 1A): listed by NicheNet v1; predicted
66. HTR1B (5-hydroxytryptamine receptor 1B): listed by NicheNet v1; predicted
67. HTR1D (5-hydroxytryptamine receptor 1D): listed by NicheNet v1; predicted
68. HTR1F (5-hydroxytryptamine receptor 1F): listed by NicheNet v1; predicted
69. HTR2A (5-hydroxytryptamine receptor 2A): listed by NicheNet v1; predicted
70. HTR2B (5-hydroxytryptamine receptor 2B): listed by NicheNet v1; predicted
71. HTR2C (5-hydroxytryptamine receptor 2C): listed by NicheNet v1; predicted
72. HTR5A (5-hydroxytryptamine receptor 5A): listed by NicheNet v1; predicted
73. ITGA4 (Integrin alpha-4): listed by NicheNet v1; predicted
74. KISS1R (KiSS-1 receptor): listed by NicheNet v1; predicted
75. LIFR (Leukemia inhibitory factor receptor): listed by NicheNet v1; predicted
76. LPAR1 (Lysophosphatidic acid receptor 1): listed by NicheNet v1; predicted
77. LPAR2 (Lysophosphatidic acid receptor 2): listed by NicheNet v1; predicted
78. LPAR4 (Lysophosphatidic acid receptor 4): listed by NicheNet v1; predicted
79. MCHR1 (Melanin-concentrating hormone receptor 1): listed by NicheNet v1; predicted
80. MET (Hepatocyte growth factor receptor): listed by NicheNet v1; predicted
81. MTNR1B (Melatonin receptor type 1B): listed by NicheNet v1; predicted
82. NMBR (Neuromedin-B receptor): listed by NicheNet v1; predicted
83. NMUR1 (Neuromedin-U receptor 1): listed by NicheNet v1; predicted
84. NMUR2 (Neuromedin-U receptor 2): listed by NicheNet v1; predicted
85. NPBWR1 (Neuropeptides B/W receptor type 1): listed by NicheNet v1; predicted
86. NPFFR1 (Neuropeptide FF receptor 1): listed by NicheNet v1; predicted
87. NPFFR2 (Neuropeptide FF receptor 2): listed by NicheNet v1; predicted
88. NPSR1 (Neuropeptide S receptor): listed by NicheNet v1; predicted
89. NPY1R (Neuropeptide Y receptor type 1): listed by NicheNet v1; predicted
90. NPY2R (Neuropeptide Y receptor type 2): listed by NicheNet v1; predicted
91. NPY4R (Neuropeptide Y receptor type 4): listed by NicheNet v1; predicted
92. NPY5R (Neuropeptide Y receptor type 5): listed by NicheNet v1; predicted
93. NTSR1 (Neurotensin receptor type 1): listed by NicheNet v1; predicted
94. NTSR2 (Neurotensin receptor type 2): listed by NicheNet v1; predicted
95. OPRD1 (Delta-type opioid receptor): listed by NicheNet v1; predicted
96. OPRK1 (Kappa-type opioid receptor): listed by NicheNet v1; predicted
97. OPRL1 (Nociceptin receptor): listed by NicheNet v1; predicted
98. OPRM1 (Mu-type opioid receptor): listed by NicheNet v1; predicted
99. OXTR (Oxytocin receptor): listed by NicheNet v1; predicted
100. P2RY14 (P2Y purinoceptor 14): listed by NicheNet v1; predicted
101. PROKR1 (Prokineticin receptor 1): listed by NicheNet v1; predicted
102. PROKR2 (Prokineticin receptor 2): listed by NicheNet v1; predicted
103. PTGDR2 (Prostaglandin D2 receptor 2): listed by NicheNet v1; predicted
104. PTPRF (Receptor-type tyrosine-protein phosphatase F): listed by NicheNet v1; predicted
105. QRFPR (Pyroglutamylated RF-amide peptide receptor): listed by NicheNet v1; predicted
106. RXFP3 (Relaxin-3 receptor 1): listed by NicheNet v1; predicted
107. RXFP4 (Relaxin-3 receptor 2): listed by NicheNet v1; predicted
108. SSTR1 (Somatostatin receptor type 1): listed by NicheNet v1; predicted
109. SSTR2 (Somatostatin receptor type 2): listed by NicheNet v1; predicted
110. SSTR3 (Somatostatin receptor type 3): listed by NicheNet v1; predicted
111. SSTR4 (Somatostatin receptor type 4): listed by NicheNet v1; predicted
112. SSTR5 (Somatostatin receptor type 5): listed by NicheNet v1; predicted
113. TACR1 (Substance-P receptor): listed by NicheNet v1; predicted
114. TACR2 (Substance-K receptor): listed by NicheNet v1; predicted
115. TACR3 (Neuromedin-K receptor): listed by NicheNet v1; predicted
116. TRHR (Thyrotropin-releasing hormone receptor): listed by NicheNet v1; predicted
117. UTS2R (Urotensin-2 receptor): listed by NicheNet v1; predicted
118. VCAM1 (Vascular cell adhesion protein 1): listed by NicheNet v1; predicted
119. XCR1 (Chemokine XC receptor 1): listed by NicheNet v1; predicted